LY96 (lymphocyte antigen 96)
Signalling relations curated in SPIKE. Organism: Homo sapiens.

Member of: TLR4:MD2 complex in human (complex)
Upstream: MYC inhibits (-) LY96 by transcription regulation. MYC putative target genes [Zeller 2006, PMID 17093053]
Upstream: SPI1 regulates (effect not stated) LY96 by transcription regulation [Tissieres 2009, PMID 19632992]
Downstream: LY96 activates (+) TLR4. Extracted automatically from Kegg XML filespath:hsa04620